Relations of Homo sapiens RIF1 in Comparative Toxicogenomics Database, through Pathway Commons
Pathway Commons computed the links between genes from records about chemicals. Many just mean that two genes share a chemical or a treatment in the cited papers.

RIF1 has its expression controlled by FGF2 [PMID 37664457].
RIF1 has its state changed by AQP7 [PMID 11972053, 32406909]; AQP9 [PMID 11972053, 19341753, 32406909]; AS3MT [PMID 28537708, 32406909]; CTSL [PMID 23968587, 32406909]; GSTO1 [PMID 16930657, 32406909]; OGA; PNP [PMID 12928150, 19248796, 32406909]; SLCO1B1 [PMID 16479312, 32406909].
RIF1 is affected by (-)-demecolcine [PMID 23649840]; 17beta-estradiol [PMID 23019147, 31614463]; 2,2',4,4'-Tetrabromodiphenyl ether [PMID 31675489]; 2,4-dibromophenyl 2,4,6-tribromophenyl ether [PMID 31675489]; 2-methylcholine [PMID 21179406]; 4,4'-sulfonyldiphenol [PMID 31945527]; FR900359 [PMID 37730182]; Lactic Acid [PMID 30851411]; Resveratrol [PMID 23557933]; Vincristine [PMID 23649840]; acrolein [PMID 32699268, 32845096]; aflatoxin M1 [PMID 30928695]; all-trans-retinoic acid [PMID 15498508, 33167477]; alpha-pinene [PMID 32699268]; aristolochic acid A [PMID 33212167]; arsenite(3-) [PMID 32406909]; benzo[a]pyrene [PMID 27901495, 30157460]; benzo[a]pyrene diol epoxide I [PMID 19150397, 20382639, 26238291]; biochanin A [PMID 12111696]; bisphenol A [PMID 31601247, 31675489, 37567409]; caffeine [PMID 35688186]; cisplatin [PMID 27392435]; cobalt dichloride [PMID 19376846]; coumarin [PMID 35688186]; decabromodiphenyl ether [PMID 31675489].
RIF1 is affected by enzyme inhibitor [PMID 23301498]; formaldehyde [PMID 20655997]; hydrogen peroxide [PMID 21179406]; ozone [PMID 32699268, 32845096]; paracetamol [PMID 21420995]; perfluorooctane-1-sulfonic acid [PMID 27153767]; progesterone [PMID 18070364]; ribonucleotide; tamibarotene [PMID 15498508]; testosterone [PMID 33359661]; torcetrapib [PMID 23228038]; trichostatin A [PMID 24935251, 28542535]; urethane [PMID 28818685]; valproic acid [PMID 23179753, 27188386, 29427782]; volatile organic compound [PMID 32699268].
RIF1 is in a complex with G3BP1.